MNXR171990: angiotensin-converting enzyme 2

Reaction: angiotensin I (MNXM10710) + H2O (WATER) = angiotensin-(1-9) (MNXM1105041) + L-leucine (MNXM1106761)
Mass and charge balanced.
Compounds:
- angiotensin I (MNXM10710; chebi:147350), C62H89N17O14, charge 0, SMILES CC[C@H](C)[C@H](NC(=O)[C@H](CC1=CC=C(O)C=C1)NC(=O)[C@@H](NC(=O)[C@H](CCCNC(N)=[NH2+])NC(=O)[C@@H]([NH3+])CC(=O)[O-])C(C)C)C(=O)N[C@@H](CC1=CN=CN1)C(=O)N1CCC[C@H]1C(=O)N[C@@H](CC1=CC=CC=C1)C(=O)N[C@@H](CC1=CNC=N1)C(=O)N[C@@H](CC(C)C)C(=O)[O-]
- H2O (WATER; mnx:WATER), H2O, charge 0, SMILES [H]O[H]
- angiotensin-(1-9) (MNXM1105041; chebi:147351), C56H78N16O13, charge 0, SMILES CC[C@H](C)[C@H](NC(=O)[C@H](CC1=CC=C(O)C=C1)NC(=O)[C@@H](NC(=O)[C@H](CCCNC(N)=[NH2+])NC(=O)[C@@H]([NH3+])CC(=O)[O-])C(C)C)C(=O)N[C@@H](CC1=CN=CN1)C(=O)N1CCC[C@H]1C(=O)N[C@@H](CC1=CC=CC=C1)C(=O)N[C@@H](CC1=CNC=N1)C(=O)[O-]
- L-leucine (MNXM1106761; chebi:57427), C6H13NO2, charge 0, SMILES CC(C)C[C@H]([NH3+])C(=O)[O-]
EC numbers: 3.4.17.23 (angiotensin-converting enzyme 2)

The same reaction in each source database:
- MetaCyc RXN-23198: angiotensin-1 + H2O => angiotensin 1-9 + L-leucine
- Rhea 63532: angiotensin I + H2O = angiotensin-(1-9) + L-leucine
